Pathway figure: Tertiary butylhydroquinone alleviated liver steatosis and increased cell survival via Beta-arrestin-2/PI3K/AKT pathway
Paper: Tertiary butylhydroquinone alleviated liver steatosis and increased cell survival via β-arrestin-2/PI3K/AKT pathway. Tian-tian Zhu, et al. Iran J Basic Med Sci. 2021 Oct;24(10):1428-1436. PMC8769507, F6
Candidate Homo sapiens genes, from OCR of the figure and alias matching: PIK3CA, PIK3CB, PIK3CD, PIK3CG, PIK3R3, PIK3R4, PIK3R5, PIK3R6, PIK3R1, PIK3R2, SLC2A4, GSK3B

Caption: Schematic diagram showing that TBHQ alleviates the T2DM via β-arrestin-2/AKT/PI3K pathway. During T2DM, TBHQ activates β-arrestin-2, then β-arrestin-2 promotes phosphorylation of phosphatidylinositol 3-kinase subunit p85 and AKT. p-AKT reacts with glucose transporter GLUT4 and glycogen synthesis kinase GSK3β in liver tissue, eventually alleviating T2DM
